Automatic matches of the figure's words to Homo sapiens gene names (unchecked): CSF1, TNFSF11, TNFRSF11A, CSF1R, MAPK8, MAPK9, MAPK10, EPHB2, MAPK1, MAPK3, CRK, MAPK14, AIMP2, GRAP2, AHSA1, POLDIP2, MAPK11, MAPK12, MAPK13

Caption: Osteoclast precursor proliferation by macrophage colony stimulating factor (M-CSF)/c-Fms-mediated monophasic activation of MAPKs and osteoclast differentiation by receptor activator for nuclear factor κ-B ligand (RANKL)/RANK-mediated biphasic activation of MAPKs. Arrows indicate activation of the signaling pathways, a solid line indicates the plasma membrane, and a dotted line indicates the nuclear membrane of osteoclast precursors. Green color means the signaling pathway induced by M-CSF and red color means the signaling pathway induced by RANKL.
Paper: Roles of Mitogen-Activated Protein Kinases in Osteoclast Biology. Kyunghee Lee, et al. Int J Mol Sci. 2018 Oct;19(10):3004. PMC6213329, F4
Pathway figure: Osteoclast precursor proliferation
